Relations of Homo sapiens GPR155 in Comparative Toxicogenomics Database, through Pathway Commons
Gene-to-gene relations here were derived automatically, often by joining two papers through a shared chemical. They need not mean that one gene acts on the other.

GPR155 has its expression controlled by INS [PMID 28628672]; NOG [PMID 27188386].
GPR155 is affected by 17beta-estradiol [PMID 20660070]; 3-isobutyl-1-methyl-7H-xanthine [PMID 28628672]; Arsenic [PMID 25304211]; N(alpha)-methyl-L-tryptophan [PMID 31054353]; N-methyl-4-phenylpyridinium [PMID 24810058]; Resveratrol [PMID 23557933]; S-(1,2-dichlorovinyl)-L-cysteine [PMID 35811015]; Silver [PMID 28959546]; aflatoxin B1 [PMID 30157460]; all-trans-retinoic acid [PMID 23724009, 33167477]; benzo[a]pyrene [PMID 27901495]; bisphenol A [PMID 28628672]; cadmium atom [PMID 35301059]; cisplatin [PMID 27392435]; dexamethasone [PMID 28628672]; dorsomorphin [PMID 27188386]; entinostat [PMID 27188386]; ethyl methanesulfonate [PMID 23649840]; hydroquinone [PMID 31256213]; hydroquinone O-beta-D-glucopyranoside [PMID 17103032]; indometacin [PMID 28628672]; lead(0) [PMID 28903495]; methyl methanesulfonate [PMID 23649840]; phenylmercury acetate [PMID 26272509, 27188386]; progesterone [PMID 20660070].
GPR155 is affected by propanal [PMID 26079696]; silicon dioxide [PMID 25895662]; trichostatin A [PMID 28542535]; triclosan [PMID 30510588]; valproic acid [PMID 23179753, 24383497, 24935251, 25979313, 26272509, 27188386 and 2 more].